Pathway figure: Proposed biosynthetic pathway of 11, 35, 88, 90, and 165 [,,,,]
Paper: Naturally Occurring Isocoumarins Derivatives from Endophytic Fungi: Sources, Isolation, Structural Characterization, Biosynthesis, and Biological Activities. Ahmad Omar Noor, et al. Molecules. 2020 Jan;25(2):395. PMC7024277, F31
